Reaction: Threo-isomer of fluvastain [side 1] = Threo-isomer of fluvastain [side 2]
Mass and charge balanced. Transport between compartments.
Compounds:
- Threo-isomer of fluvastain (MNXM1094292; biggM:thrfvs)

The same reaction in each source database:
- BiGG: Threo-isomer of fluvastain [model boundary] = Threo-isomer of fluvastain [extracellular]
- BiGG: Threo-isomer of fluvastain [extracellular] = Threo-isomer of fluvastain [cytosol]

Names: Exchange reaction for threo-isomer of fluvastain in hepatic vein; Exit of threo-isomer of fluvastain into hepatic vein for excretion in urine

Source identifiers: BiGG EX_thrfvs_e, BiGG THRFVStev
MetaNetX MNXR157142
